Pathway figure: C-kit signaling promotes proliferation and invasion of colorectal mucinous adenocarcinoma in a murine model
Paper: C-kit signaling promotes proliferation and invasion of colorectal mucinous adenocarcinoma in a murine model. Jun Tan, et al. Oncotarget. 2015 Sep 29;6(29):27037-27048. PMC4694972, Figure 7
Automatic matches of the figure's words to Homo sapiens gene names (unchecked): KIT, MAPK1, EIF2AK3, MAPK3, AKT1, AKT2, TP53, ETV4, AKT3, MAP2K1, MAP2K2

Caption: SCF triggered c-kit signaling might increase cyclin D1 and decrease p53 through activating AKT pathway, thus enhance tumor cell proliferation. Furthermore, stimulated c-kit could increase ETV4 through activating MEK/ERK pathway, consequently confer a stronger capacity of tumor invasion.
